Reaction: UDPglucuronate + 5alpha-Dihydroaldosterone <-> UDP + 5alpha-Dihydroaldosterone beta-D-glucuronide (SABIO-RK)
MetaNetX Reaction: MNXR130609

Homo sapiens: glucuronosyltransferase (EC 2.4.1.17), UGT2B7 (P16662). Source: Human uridine diphosphate-glucuronosyltransferase UGT2B7 conjugates mineralocorticoid and glucocorticoid metabolites (PMID 12746330).
  - UDPglucuronate + 5alpha-Dihydroaldosterone => 5alpha-Dihydroaldosterone beta-D-glucuronide + UDP; rate law Michaelis-Menten; recombinant; pH 7.5, 37 °C; concentration(5alpha-Dihydroaldosterone) 1e-07 to 0.0005 M, Km(5alpha-Dihydroaldosterone) 2.3e-07 ± 5e-08 M, concentration(UDPglucuronate) 0.0005 M, Vmax/Km(5alpha-Dihydroaldosterone) 0.001028 ± 0.0001267 l g^-1 s^-1, Vmax 2.367e-10 ± 2.667e-11 mol s^-1 g^-1
  - UDPglucuronate + 5alpha-Dihydroaldosterone => 5alpha-Dihydroaldosterone beta-D-glucuronide + UDP; rate law Michaelis-Menten; recombinant; pH 7.5, 37 °C; concentration(UDPglucuronate) 0.0005 M, Km(5alpha-Dihydroaldosterone) 3.6e-07 ± 6e-08 M, concentration(5alpha-Dihydroaldosterone) 1e-07 to 0.0005 M, Vmax 1.117e-10 ± 3.167e-11 mol s^-1 g^-1, Vmax/Km(5alpha-Dihydroaldosterone) 0.00031 ± 8.833e-05 l g^-1 s^-1
Macaca fascicularis: glucuronosyltransferase (EC 2.4.1.17), UGT2B18 (O97951). Source: Human uridine diphosphate-glucuronosyltransferase UGT2B7 conjugates mineralocorticoid and glucocorticoid metabolites (PMID 12746330).
  - UDPglucuronate + 5alpha-Dihydroaldosterone => UDP + 5alpha-Dihydroaldosterone beta-D-glucuronide; rate law Michaelis-Menten; recombinant; pH 7.5, 37 °C; Km(5alpha-Dihydroaldosterone) 1.1e-07 ± 1e-08 M, concentration(UDPglucuronate) 0.0005 M, Vmax/Km(5alpha-Dihydroaldosterone) 0.00059 ± 0.0001933 l g^-1 s^-1, Vmax 6.5e-11 ± 1.667e-11 mol s^-1 g^-1, concentration(5alpha-Dihydroaldosterone) 1e-07 to 0.0005 M
Macaca fascicularis: glucuronosyltransferase (EC 2.4.1.17), UGT2B19 (Q9XT55). Source: Human uridine diphosphate-glucuronosyltransferase UGT2B7 conjugates mineralocorticoid and glucocorticoid metabolites (PMID 12746330).
  - UDPglucuronate + 5alpha-Dihydroaldosterone => 5alpha-Dihydroaldosterone beta-D-glucuronide + UDP; rate law Michaelis-Menten; recombinant; pH 7.5, 37 °C; concentration(5alpha-Dihydroaldosterone) 1e-07 to 0.0005 M, concentration(UDPglucuronate) 0.0005 M, Vmax/Km(5alpha-Dihydroaldosterone) 0.00019 ± 3.833e-05 l g^-1 s^-1, Km(5alpha-Dihydroaldosterone) 1.52e-06 ± 1.5e-07 M, Vmax 2.9e-10 ± 2e-11 mol s^-1 g^-1